BRD9
Organism: Homo sapiens

Complexes listed under this subunit:
- BRD9 x2 [PDB; PDB:5igm, PDB:5ign, PDB:4z6i, PDB:6y7h, PDB:5eu1, PDB:4z6h, PDB:6y7i, PDB:6v0s]